RhgR regulon
Bacillus subtilis subsp. subtilis str. 168, RegPrecise 3

Biological process: Rhamnogalacturonides utilization
Regulator family: AraC
Regulator locus tag: BSU07010
Regulog: RhgR - Bacillales
Regulator type: Transcription factor
Regulation mode: activator
Size: 12 genes in 1 operons
Method: comparative genomics reconstruction; positions are relative to the first gene's start codon

Regulated operons:
Operon rhiL-rhiF-rhiG-rhiN1-rhgR-yesT-yesU-yesV-yesW-yesX-yesY-yesZ
  Site: CTCTGTTTTTT-(10)-CACTGTTTTTT at -99 (score 10.6)
  rhiL (BSU06970): Putatuve rhamnogalacturonides ABC transporter, substrate-binding protein
  rhiF (BSU06980): Putatuve rhamnogalacturonides ABC transporter, permease component 1
  rhiG (BSU06990): Putatuve rhamnogalacturonides ABC transporter, permease component 2
  rhiN1 (BSU07000): Rhamnogalacturonyl hydrolase (EC 3.2.1.172)
  rhgR (BSU07010): Transcriptional regulator of rhamnogalacturonan utilization, AraC family
  yesT (BSU07020): Rhamnogalacturonan acetylesterase
  yesU (BSU07030): Hypothetical protein
  yesV (BSU07040): Putative integral inner membrane component
  yesW (BSU07050): Predicted rhamnogalacturonan lyase in rhamnose utilization cluster
  yesX (BSU07060): Predicted rhamnogalacturonan lyase in rhamnose utilization cluster
  yesY (BSU07070): Possible rhamnogalacturan acetylesterase
  yesZ (BSU07080): Beta-galactosidase (EC 3.2.1.23)
